Causal activity model. Organism: Homo sapiens.

1. protein-lysine-acetyltransferase activity, enabled by KAT2B [PMID 23932781]
   input: ACLY [PMID 23932781]
   part of: positive regulation of fatty acid biosynthetic process [PMID 23932781]
   directly negatively regulates (-) step 3 (UBR4 ubiquitin protein ligase activity) [PMID 23932781]
2. NAD-dependent protein lysine deacetylase activity, enabled by SIRT2 [PMID 23932781]
   input: ACLY [PMID 23932781]
   part of: positive regulation of fatty acid biosynthetic process [PMID 23932781]
   directly positively regulates (+) step 3 (UBR4 ubiquitin protein ligase activity) [PMID 23932781]
3. ubiquitin protein ligase activity, enabled by UBR4 [PMID 23932781]
   input: ACLY [PMID 23932781]
   part of: ubiquitin-dependent protein catabolic process (part of negative regulation of fatty acid biosynthetic process) [PMID 23932781]
   directly negatively regulates (-) step 4 (ACLY ATP citrate synthase activity) [PMID 23932781]
4. ATP citrate synthase activity, enabled by ACLY [PMID 10653665, PMID 19286649]
   occurs in: cytosol [PMID 9116495]
   part of: fatty acid biosynthetic process [PMID 10653665, PMID 19286649]

Gene products: ACLY, KAT2B, SIRT2, UBR4

Model: Regulation of ACLY by acetylation by PCAF/KAT2B and ubiquitination (by UBR4) (Human)